Wnt signaling network
Calcium signaling in vertebrate embryonic patterning and morphogenesis. Diane C. Slusarski, et al. Dev Biol. ;307(1):1-13. PMC2729314, F2

Schematic diagram of the Wnt signaling network. Highlighted are key components identified in the (A) Wnt/β-catenin and the (B) Wnt/Ca2+signaling pathways. When the so-called “canonical” or Wnt/β-catenin path is inactive, a degradation complex, including Axin, GSK-3, and APC, phosphorylates β-catenin inducing its rapid destruction by the proteasome. Once the Frizzled(Fz)/LRP co-receptor complex is bound by Wnt, Fz interacts with Dsh, which modifies the destruction complex and leads to β-catenin stabilization. Nuclear β-catenin interacts with LEF/TCF to promote the transcription of Wnt target genes. The so-called “non-canonical” Wnts are thus named as they appear to act independently of β-catenin. Wnt binding to Fz leads to activation of Dsh, an increase in intracellular Ca2+ and activation of PKC. Increased intracellular Ca2+ can then lead to a secondary activation of PKC as well as to activation of CaMKII and NFAT. Increased intracellular Ca2+ and activated calcium sensors have been shown to antagonize β-catenin, noted as red bars. The PCP pathway also signals through Fz and Dsh which then signals through small GTPases (Rho) and C-Jun N-terminal kinase (JNK) to modulate cytoskeletal elements. The PCP pathway utilizes core components, shown are stbm and pk. Fz, Dsh and pk are all capable of activating Ca2+ release. Fz, Frizzled; LRP, low density lipoprotein receptor; APC, adenomatous polyposis coli; GSK-3, glycogen synthase kinase 3; Dsh, Dishevelled; TCF, T cell factor; LEF, lymphoid enhancer factor; PKC, protein kinase C; PLC, phospholipase C; JNK, c-jun NH2-terminal kinase; stbm, Strabismus; pk, Prickle.

Possible Homo sapiens genes, matched automatically to the figure's text: CTNNB1, STOM, APC, RHO, LRP6
